# M5717
Type: synthetic organic

Targets:
Plasmodium falciparum elongation factor 2 (pEC50 8.8; plasmodium berghei; P. berghei Luciferase liver stage assay; PMID 26085270)
Plasmodium falciparum elongation factor 2 (pEC50 8.7; plasmodium falciparum nf54; Male gamete formation; PMID 26085270)
Plasmodium falciparum elongation factor 2 [eEF2] (pEC50 9.0; plasmodium falciparum 3d7; [3H]-hypoxanthine incorporation assay; PMID 26085270)
Plasmodium falciparum elongation factor 2 (pEC50 8.0; plasmodium falciparum nf54; Direct SMFA; PMID 26085270)
Plasmodium falciparum elongation factor 2 (pEC50 8.7; plasmodium falciparum nf54; Indirect SMFA; PMID 26085270)
Plasmodium falciparum elongation factor 2 (pEC50 8.9; plasmodium falciparum nf54; Female gamete formation; PMID 26085270)